L-histidine degradation into L-glutamate in Trypanosoma cruzi (strain CL Brener)

Class: Amino-acid degradation

Sub-pathway: L-glutamate from N-formimidoyl-L-glutamate (hydrolase route)
Step 1 of 1: Formimidoylglutamase, gene Tc00.1047053507031.90, UniProt Q4DSA0, EC 3.5.3.8
  N-formimidoyl-L-glutamate + H2O = formamide + L-glutamate [RHEA:22492] PMID:24261485
  Cofactors: Mn(2+)
  Function: Catalyzes the conversion of N-formimidoyl-L-glutamate to L-glutamate and formamide (PubMed:24261485). Involved in histidine catabolism to glutamate (PubMed:24261485). Has no activity on L-arginine, agmatine, L-acetylarginine, alpha-guanidinoglutaric acid, L-homoarginine, L-2-amino-3-guanidinopropionic acid, 3-guanidinopropionic acid or 4-guanidinobutyric acid (PubMed:24261485).
  Evidence for the pathway: experimental (PMID:24261485)
